Increased, secretion of proinflammatory mediators leads to Systemic acute phase response
Key event relationship 3052, AOP-Wiki
Upstream event: Increased, secretion of proinflammatory mediators
Downstream event: Systemic acute phase response

Taxa (evidence): mouse (high), human (high)
Life stages: All life stages (high)
Sex: Male (high), Female (high)

Part of:
- Substance interaction with lung resident cell membrane components leading to atherosclerosis via acute phase response (AOP 237)

Description:
This KER presents the association between the secretion of pro-inflammatory mediators (Key event 1496) and the induction of systemic acute phase response (Key event 1439). Pro-inflammatory mediators are secondary messengers that initiate and regulate inflammatory reactions. The evidence of the KER presented is based on animal studies (mice), controlled human studies and epidemiological studies.

Evidence collection:
Targeted literature search focusing on humans and mice.

Biological plausibility:
The biological plausibility is high. The production of acute phase proteins during acute phase response is induced by the release of pro-inflammatory markers as interleukin (IL)-6, IL-1β, and tumor necrosis factor α (TNF-α) at inflammatory sites (Gabay & Kushner, 1999; Mantovani & Garlanda, 2023).
In this KER, pulmonary inflammation has been considered as an indirect marker of the release of pro-inflammatory factors because the release of inflammatory mediators (i.e. cytokines and chemokines) recruits immune cells to inflammation sites (Janeway, Murphy, Travers, & Walport, 2008). In mice, pulmonary inflammation is commonly assessed as the number or fraction of neutrophils in the broncheoalveolar lavage fluid (BALF) (Van Hoecke, Job, Saelens, & Roose, 2017).

Empirical evidence:
The table below presents evidence for this KER. Secretion of pro-inflammatory mediators is measured as change in concentration of pro-inflammatory markers in blood or increase neutrophil numbers in blood or bronchoalveolar lavage fluid (BALF) (Key event 1496), while systemic acute phase response is measured as the concentration of acute phase proteins in blood plasma or serum (Key event 1439).
Species | Stressor | Secretion of pro-inflammatory mediators | Systemic acute phase response | Reference
Mouse | Carbon black nanoparticles | Yes, significant increase of neutrophil number 1, 3 and 28 days after exposure. | Yes, significant increase of plasma serum amyloid A (SAA) at 1 and day 28 after exposure. | (Bourdon, Halappanavar, et al., 2012; Bourdon, Saber, et al., 2012)
Mouse | Multiwalled carbon nanotubes (referred as CNTsmall) | Yes, increased neutrophil numbers in BALF 1, 3 and 28 days after exposure to 18, 54 and 162 μg. | Yes, increased plasma SAA3 1, 3 and 28 days after exposure to 162 µg, and 3 days after exposure to 18 and 54 µg. | (Poulsen, Saber, Mortensen, et al., 2015; Poulsen, Saber, Williams, et al., 2015)
Mouse | Multiwalled carbon nanotubes (referred as CNTlarge) | Yes, increased neutrophil numbers in BALF 1, 3 and 28 days after exposure to 18, 54 and 162 μg. | Yes, increased plasma SAA3 1 and 3 days after exposure to 162 µg, and 3 days after exposure to 54 µg. | (Poulsen, Saber, Mortensen, et al., 2015; Poulsen, Saber, Williams, et al., 2015)
Mouse | Graphene oxide | Yes, increased neutrophil numbers in BALF 1 and 3 days after exposure to 18, 54 and 162 µg. | Yes, increased SAA3 plasma levels 3 days after exposure to 54 and 162 µg. | (Bengtson et al., 2017)
Mouse | Multiwalled carbon nanotubes (MWCNT) | Yes, increased neutrophil numbers in BALF 1 day after exposure to 6, 18 and 54 μg. Increased neutrophil numbers in BALF 28 days after exposure to 6, 18 and 54 μg. Increased neutrophil numbers in BALF 92 days after exposure to 54 μg. | Yes, increased SAA1/2 and SAA3 plasma levels 1 day after exposure. No change in SAA1/2 and SAA3 plasma leves28 and 92 days after exposure. | (Poulsen et al., 2016, 2017)
Mouse | Carbon black | Yes, increased neutrophil numbers in BALF after 1, 28, 92 days after exposure. | Yes, increased SAA3 plasma levels 1 days after exposure. No change in SAA3 28 and 92 days after exposure. No change in SAA1/2 plasma levels. | (Poulsen et al., 2016, 2017)
Mouse | Particulate matter from non-commercial airfield | Yes, increased neutrophil numbers in BALF 1 day after exposure to 18 and 54 µg. | Yes, increased plasma SAA3 levels after exposure to 54 µg. | (Bendtsen et al., 2019)
Mouse | Diesel exhaust particles | Yes, increased neutrophil numbers in BALF 1 day after exposure to 54 and 162 µg, and 28 days after exposure to 162 μg. | Yes, increased plasma SAA3 levels after exposure to 54 µg. | (Bendtsen et al., 2019)
Mouse | Nanofibrilated celluloses (FINE NFC, BIOCID FINE NFC and AS) | Yes, increased neutrophil numbers in BALF 1 day after exposure to 6 and 18 µg of FINE NFC, 18 µg of AS, and 18 µg of BIOCID FINE NFC. Increased neutrophil numbers in BALF 28 days after exposure to 6 and 18 µg of FINE NFC, and 18 µg of AS. | FINE NFC increased plasma SAA3 1 day after exposure to 6 and 18 µg, while AS increased SAA3 after exposure to 18 µg. After 28 days, only 6 µg of FINE NFC increased plasma SAA3. | (Hadrup, Knudsen, et al., 2019)
Mouse | Copper oxide | Yes, increased neutrophil numbers in BALF 1 day after exposure to 2, 6 and 12 µg. | Yes, increased plasma SAA1/2 level after exposure to 6 µg. | (Gutierrez et al., 2023)
Mouse | Tin dioxide | Yes, increased neutrophil numbers in BALF 1 and 28 days after exposure to 162 µg. | Yes, increased plasma SAA3 after exposure to 162 µg. | (Gutierrez et al., 2023)
Mouse | Titanium dioxide | Yes, increased neutrophil numbers in BALF 1 and 28 days after exposure. | Yes, increased plasma SAA3 and SAA1/2 after exposure to 162 µg. | (Gutierrez et al., 2023)
Mouse | Carbon black | Yes, increased neutrophil numbers in BALF 1 and 28 days after exposure. | Yes, increased plasma SAA3 and SAA1/2 after exposure to 162 µg. | (Gutierrez et al., 2023)
Mouse | Serum amyloid A | Yes, increased neutrophil numbers in BALF. | Yes, increased levels of endogenous plasma SAA3. | (Christophersen et al., 2021)
Human | Welding fumes | Yes, significant increase in blood neutrophil numbers 6 hours after exposure, but no change 16 hours after welding. | No changes in serum C reactive protein (CRP) 6 hours after exposure, but significantly increased serum CRP levels 16 hours after welding. | (Kim et al., 2005)
Human | Wood smoke | Yes, significant lower increase in serum interleukin (IL)-6 3 h after exposure than exposure to clean air. No change immediately after exposure and 20 h after exposure. No change in serum tumor necrosis factor α (TNF-α). | Yes, significant increase in blood SAA immediately after exposure, and 3 and 20 h after exposure, no change in CRP. | (Barregard et al., 2006)
Human | Fumes from brazing galvanized steel, using aluminum bronze wire | Yes, significant increase in serum IL-6 levels 10 h after exposure. | Yes, significant increase in serum CRP and SAA 29 h after exposure. No change 6 nor 10 h after exposure. | (Baumann et al., 2016)
Human | Fumes from welding galvanized steel and aluminum, using zinc wire | Yes, significant increase in serum IL-6 levels 10 h after exposure. | Yes, significant increase in serum CRP and SAA 29 h after exposure. No change 6 nor 10 h after exposure. | (Baumann et al., 2016)
Human | Fumes from brazing galvanized steel using zinc wire | Yes, significant increase in serum IL-6 levels 10 h after exposure. | Yes, significant increase in serum CRP 29 h after exposure. No change 6 nor 10 h after exposure. | (Baumann et al., 2016)
Human | Zinc oxide | Yes, dose-response relationship in blood neutrophils 24 h after exposure. | Yes, dose-response relationship in CRP and SAA blood levels 24 h after exposure. | (Monse et al., 2018)
Human | Fumes from small arms firing | Yes, increased blood neutrophils 24h after exposure. | Yes, increased blood CRP levels 24h after exposure | (Sikkeland et al., 2018)
Human | Ambient particulate matter | Yes, significant decrease of blood neutrophils. | Yes, increased blood levels of SAA and CRP 1h and 20h after exposure. | (Wyatt et al., 2020)
Human | Micro-sized zinc oxide | Yes, increased neutrophil number in blood 22 h after exposure. | Yes, increased blood CRP 22h and 2 days after exposure. No changes in CRP or SAA 3 days after exposure. | (Monse et al., 2021)
Human | Nano-sized zinc oxide | Yes, increased neutrophil number in blood 22 h after exposure. | Yes, increased blood CRP and SAA 22h and 2 days after exposure. No changes in CRP or SAA 3 days after exposure. | (Monse et al., 2021)

Uncertainties and inconsistencies:
Wyatt et al. observed a decrease in blood neutrophil numbers in humans after exposure to ambient particulate matter although an increase in serum amyloid A (SAA) and C reactive protein (CRP) was observed. It was mentioned this might be due to the translocation of neutrophil from major vessels to smaller arteries (Wyatt et al., 2020).
In the study by Meier et al., the authors obtained a negative association between particulate matter with a diameter of less than 2.5 μm (PM2.5) exposure and blood levels of tumor necrosis factor (TNF-α) and interleukin (IL)-6, while SAA and CRP were positive associated with the exposure. The authors mentioned these results might be due the time point where the samples were taken (Meier et al., 2014).
Barregard et al. also observed that IL-6 levels were lower after exposure to wood smoke than after exposure to clean air. They suggested that this response was due to a possible sequestering of cytokines in the pulmonary capillary bed (Barregard et al., 2006).
The table below presents inconsistencies for this KER, where secretion of pro-inflammatory mediators has been observed after exposure to a stressor, while systemic acute phase response was not observed, or viceversa. Secretion of pro-inflammatory mediators was measured as change in concentration of pro-inflammatory markers in blood or increase neutrophil numbers in blood or bronchoalveolar lavage fluid (BALF), while systemic acute phase response was measured as the concentration of acute phase in blood plasma or serum.
Species | Stressor | Secretion of pro-inflammatory mediators | Systemic acute phase response | Reference
Mouse | Diesel exhaust particles | Yes, significant increase of neutrophils in BALF. | No effect | (Saber et al., 2005, 2009, 2013)
Mouse | Reduced graphene oxide | Yes, increased neutrophil numbers 1 and 3 days after exposure to 162, and 90 days after exposure to 18, 54 and 162 μg. | No, no change in serum amyloid A (SAA)3 plasma concentration 3 days after exposure. | (Bengtson et al., 2017)
Mouse | Crocidolite | Yes, increased neutrophil numbers in BALF after 1 and 28 days after exposure to 6 and 18 μg, and 92 days after exposure to 18 μg. | No change in SAA1/2 nor SAA3 plasma levels. | (Poulsen et al., 2016, 2017)
Mouse | Particulate matter from commercial airport | Yes, increased neutrophil numbers in BALF 1 day after exposure to 18 and 54 µg. | No change in plasma SAA3. | (Bendtsen et al., 2019)
Mouse | Carbon black | Yes, increased neutrophil in BALF after 1, 28 and 90 days of exposure. | No change in plasma SAA3. | (Bendtsen et al., 2019)
Mouse | Coated zinc oxide nanoparticles | Yes, increased neutrophil numbers in BALF 1 and 3 days after exposure to 2 µg, and 28 days after exposure to 0.2 and 0.7 µg. | No effect on plasma SAA3. | (Hadrup, Rahmani, et al., 2019)
Mouse | Zinc oxide | Yes, increased neutrophil numbers in BALF 1 day after exposure to 0.7 µg. | No change in plasma SAA3 or SAA1/2 levels. | (Gutierrez et al., 2023)
Mouse | Aluminum oxide | Yes, increased neutrophil numbers in BALF 1 and 28 days after exposure to 54 µg. | No change in plasma SAA3 or SAA1/2 levels. | (Gutierrez et al., 2023)
Human | Brazing fumes | No significant change in blood neutrophils. | Yes, increased blood C reactive protein (CRP) after exposure to 2 and 2.5 mg/m3. | (Brand et al., 2014)
Human | Fumes from welding aluminium | No significant change in blood neutrophils 24 h nor 7 days after exposure. | Yes, significantly increased blood CRP 24 after exposure. No change after exposure nor a week after exposure. | (Hartmann et al., 2014)
Human | Fumes from welding zinc coated materials | No significant change in blood neutrophils 24 h nor 7 days after exposure. | Yes, significantly increased blood CRP 24 after exposure. No change after exposure nor a week after exposure. | (Hartmann et al., 2014)
Human | Traffic related particulate matter | No, IL-6 had no significant association with exposure, and TNF-α had a negative significant association with the exposure. | Yes, serum CRP and SAA were significantly and positively associated with increases in exposure. | (Meier et al., 2014)
Human | Emissions from iron foundries | No significant increase in blood levels of IL-6 and IL-8. | Yes, blood SAA levels increased with increasing particulate matter exposure. No significant effects were observed for CRP. | (Westberg et al., 2019)
Human | Emissions from pine wood stove (three stone fire stove) | No significant change in blood levels of IL-6, IL-8 and TNF-α. | Yes, increased CRP and SAA blood levels 24 h after exposure. No change 3h after exposure. | (Walker et al., 2022)

Response-response relationship:
Neutrophil number in brochoalveolar lavage fluid (BALF) (indirect measure of the secretion of proinflammatory mediators – Key event 1496) correlates with plasma SAA3 levels (Key event 1439), in female C57BL/6J mice 1 day after intratracheal instillation of metal oxide nanomaterials (Figure 1). The Pearson’s correlation coefficient was 0.79 (p<0.001) between log-transformed neutrophil number in BALF and log-transformed SAA3 plasma protein levels (Gutierrez et al., 2023).
Figure 1. Correlation between neutrophil numbers and SAA3 plasma protein levels in mice 1 day after exposure to nanomaterials. Reproduced from Gutierrez et al. (2023).
A linear dose-response has also been found between neutrophil numbers in BALF and SAA3 plasma protein levels in mice, 1 day after exposure to multiwalled carbon nanotubes (Figure 2) (Poulsen et al., 2017).
Figure 2. Transformed SAA3 protein vs. transformed neutrophil influx. Reproduced from Poulsen et al. (2017).

Time scale:
It has been shown that the concentration of pro-inflammatory mediators increases before acute phase proteins:
- In patients with atherosclerotic renal stenosis, blood interleukin (IL)-6 increased in the first hour after renal artery stenting and reached its highest concentration at 6h, while C-reactive protein (CRP) increased 6h after the treatment, peaking at 24h after treatment (Li et al., 2004).
- In human infants undergoing cardiopulmonary bypass, it has been observed that blood concentrations of IL-6 significantly increased after cessation of the procedure and remained elevated 24h later, while CRP started increased 6h after bypass and kept increasing at 12h and 24h after bypass (Allan et al., 2010).

Feedback loops:
Interleukin (IL)-1, IL-6 and TNF- α can decrease acute phase response by decreasing their own production through the induction of corticosteroids (Uhlar & Whitehead, 1999).

Taxonomic applicability:
Acute phase response is conserved in vertebrate species (Cray, Zaias, & Altman, 2009). Studies in mice consistently show that induction of pulmonary inflammation and increased levels of proinflammatory mediators leads to systemic acute phase response (Hadrup et al., 2020; Saber et al., 2014). In controlled human exposure studies (both sexes), inhalation of metal oxides induces pro-inflammatory cytokines and acute phase response (Hadrup et al., 2020; Saber et al., 2014). Induction of acute phase response is relevant at all life stages.

References:
Allan, C. K., Newburger, J. W., McGrath, E., Elder, J., Psoinos, C., Laussen, P. C., . . . McGowan, F. X., Jr. (2010). The relationship between inflammatory activation and clinical outcome after infant cardiopulmonary bypass. Anesth Analg, 111(5), 1244-1251. doi:10.1213/ANE.0b013e3181f333aa
Barregard, L., Sallsten, G., Gustafson, P., Andersson, L., Johansson, L., Basu, S., & Stigendal, L. (2006). Experimental exposure to wood-smoke particles in healthy humans: effects on markers of inflammation, coagulation, and lipid peroxidation. Inhal Toxicol, 18(11), 845-853. doi:10.1080/08958370600685798
Baumann, R., Joraslafsky, S., Markert, A., Rack, I., Davatgarbenam, S., Kossack, V., . . . Gube, M. (2016). IL-6, a central acute-phase mediator, as an early biomarker for exposure to zinc-based metal fumes. Toxicology, 373, 63-73. doi:10.1016/j.tox.2016.11.001
Bendtsen, K. M., Brostrom, A., Koivisto, A. J., Koponen, I., Berthing, T., Bertram, N., . . . Vogel, U. (2019). Airport emission particles: exposure characterization and toxicity following intratracheal instillation in mice. Part Fibre Toxicol, 16(1), 23. doi:10.1186/s12989-019-0305-5
Bengtson, S., Knudsen, K. B., Kyjovska, Z. O., Berthing, T., Skaug, V., Levin, M., . . . Vogel, U. (2017). Differences in inflammation and acute phase response but similar genotoxicity in mice following pulmonary exposure to graphene oxide and reduced graphene oxide. PLoS One, 12(6), e0178355. doi:10.1371/journal.pone.0178355
Bourdon, J. A., Halappanavar, S., Saber, A. T., Jacobsen, N. R., Williams, A., Wallin, H., . . . Yauk, C. L. (2012). Hepatic and pulmonary toxicogenomic profiles in mice intratracheally instilled with carbon black nanoparticles reveal pulmonary inflammation, acute phase response, and alterations in lipid homeostasis. Toxicol Sci, 127(2), 474-484. doi:10.1093/toxsci/kfs119
Bourdon, J. A., Saber, A. T., Jacobsen, N. R., Jensen, K. A., Madsen, A. M., Lamson, J. S., . . . Vogel, U. B. (2012). Carbon black nanoparticle instillation induces sustained inflammation and genotoxicity in mouse lung and liver. Part Fibre Toxicol, 9, 5. doi:10.1186/1743-8977-9-5
Brand, P., Bauer, M., Gube, M., Lenz, K., Reisgen, U., Spiegel-Ciobanu, V. E., & Kraus, T. (2014). Relationship between welding fume concentration and systemic inflammation after controlled exposure of human subjects with welding fumes from metal inert gas brazing of zinc-coated materials. J Occup Environ Med, 56(1), 1-5. doi:10.1097/JOM.0000000000000061
Christophersen, D. V., Moller, P., Thomsen, M. B., Lykkesfeldt, J., Loft, S., Wallin, H., . . . Jacobsen, N. R. (2021). Accelerated atherosclerosis caused by serum amyloid A response in lungs of ApoE(-/-) mice. FASEB J, 35(3), e21307. doi:10.1096/fj.202002017R
Cray, C., Zaias, J., & Altman, N. H. (2009). Acute phase response in animals: a review. Comp Med, 59(6), 517-526. Retrieved from https://www.ncbi.nlm.nih.gov/pubmed/20034426
Gabay, C., & Kushner, I. (1999). Acute-phase proteins and other systemic responses to inflammation. N Engl J Med, 340(6), 448-454. doi:10.1056/NEJM199902113400607
Gutierrez, C. T., Loizides, C., Hafez, I., Brostrom, A., Wolff, H., Szarek, J., . . . Vogel, U. (2023). Acute phase response following pulmonary exposure to soluble and insoluble metal oxide nanomaterials in mice. Part Fibre Toxicol, 20(1), 4. doi:10.1186/s12989-023-00514-0
Hadrup, N., Knudsen, K. B., Berthing, T., Wolff, H., Bengtson, S., Kofoed, C., . . . Vogel, U. (2019). Pulmonary effects of nanofibrillated celluloses in mice suggest that carboxylation lowers the inflammatory and acute phase responses. Environ Toxicol Pharmacol, 66, 116-125. doi:10.1016/j.etap.2019.01.003
Hadrup, N., Rahmani, F., Jacobsen, N. R., Saber, A. T., Jackson, P., Bengtson, S., . . . Vogel, U. (2019). Acute phase response and inflammation following pulmonary exposure to low doses of zinc oxide nanoparticles in mice. Nanotoxicology, 13(9), 1275-1292. doi:10.1080/17435390.2019.1654004
Hadrup, N., Zhernovkov, V., Jacobsen, N. R., Voss, C., Strunz, M., Ansari, M., . . . Vogel, U. (2020). Acute Phase Response as a Biological Mechanism-of-Action of (Nano)particle-Induced Cardiovascular Disease. Small, 16(21), e1907476. doi:10.1002/smll.201907476
Hartmann, L., Bauer, M., Bertram, J., Gube, M., Lenz, K., Reisgen, U., . . . Brand, P. (2014). Assessment of the biological effects of welding fumes emitted from metal inert gas welding processes of aluminium and zinc-plated materials in humans. Int J Hyg Environ Health, 217(2-3), 160-168. doi:10.1016/j.ijheh.2013.04.008
Janeway, C., Murphy, K. P., Travers, P., & Walport, M. (2008). Janeway's immunobiology (7. ed. / Kenneth Murphy, Paul Travers, Mark Walport. ed.). New York, NY: Garland Science.
Kim, J. Y., Chen, J. C., Boyce, P. D., & Christiani, D. C. (2005). Exposure to welding fumes is associated with acute systemic inflammatory responses. Occup Environ Med, 62(3), 157-163. doi:10.1136/oem.2004.014795
Li, J. J., Fang, C. H., Jiang, H., Huang, C. X., Hui, R. T., & Chen, M. Z. (2004). Time course of inflammatory response after renal artery stenting in patients with atherosclerotic renal stenosis. Clin Chim Acta, 350(1-2), 115-121. doi:10.1016/j.cccn.2004.07.013
Mantovani, A., & Garlanda, C. (2023). Humoral Innate Immunity and Acute-Phase Proteins. N Engl J Med, 388(5), 439-452. doi:10.1056/NEJMra2206346
Meier, R., Cascio, W. E., Ghio, A. J., Wild, P., Danuser, B., & Riediker, M. (2014). Associations of short-term particle and noise exposures with markers of cardiovascular and respiratory health among highway maintenance workers. Environ Health Perspect, 122(7), 726-732. doi:10.1289/ehp.1307100
Monse, C., Hagemeyer, O., Raulf, M., Jettkant, B., van Kampen, V., Kendzia, B., . . . Merget, R. (2018). Concentration-dependent systemic response after inhalation of nano-sized zinc oxide particles in human volunteers. Part Fibre Toxicol, 15(1), 8. doi:10.1186/s12989-018-0246-4
Monse, C., Raulf, M., Jettkant, B., van Kampen, V., Kendzia, B., Schurmeyer, L., . . . Bunger, J. (2021). Health effects after inhalation of micro- and nano-sized zinc oxide particles in human volunteers. Arch Toxicol, 95(1), 53-65. doi:10.1007/s00204-020-02923-y
Poulsen, S. S., Jackson, P., Kling, K., Knudsen, K. B., Skaug, V., Kyjovska, Z. O., . . . Vogel, U. (2016). Multi-walled carbon nanotube physicochemical properties predict pulmonary inflammation and genotoxicity. Nanotoxicology, 10(9), 1263-1275. doi:10.1080/17435390.2016.1202351
Poulsen, S. S., Knudsen, K. B., Jackson, P., Weydahl, I. E., Saber, A. T., Wallin, H., & Vogel, U. (2017). Multi-walled carbon nanotube-physicochemical properties predict the systemic acute phase response following pulmonary exposure in mice. PLoS One, 12(4), e0174167. doi:10.1371/journal.pone.0174167
Poulsen, S. S., Saber, A. T., Mortensen, A., Szarek, J., Wu, D., Williams, A., . . . Vogel, U. (2015). Changes in cholesterol homeostasis and acute phase response link pulmonary exposure to multi-walled carbon nanotubes to risk of cardiovascular disease. Toxicol Appl Pharmacol, 283(3), 210-222. doi:10.1016/j.taap.2015.01.011
Poulsen, S. S., Saber, A. T., Williams, A., Andersen, O., Kobler, C., Atluri, R., . . . Vogel, U. (2015). MWCNTs of different physicochemical properties cause similar inflammatory responses, but differences in transcriptional and histological markers of fibrosis in mouse lungs. Toxicol Appl Pharmacol, 284(1), 16-32. doi:10.1016/j.taap.2014.12.011
Saber, A. T., Bornholdt, J., Dybdahl, M., Sharma, A. K., Loft, S., Vogel, U., & Wallin, H. (2005). Tumor necrosis factor is not required for particle-induced genotoxicity and pulmonary inflammation. Arch Toxicol, 79(3), 177-182. doi:10.1007/s00204-004-0613-9
Saber, A. T., Halappanavar, S., Folkmann, J. K., Bornholdt, J., Boisen, A. M., Moller, P., . . . Wallin, H. (2009). Lack of acute phase response in the livers of mice exposed to diesel exhaust particles or carbon black by inhalation. Part Fibre Toxicol, 6, 12. doi:10.1186/1743-8977-6-12
Saber, A. T., Jacobsen, N. R., Jackson, P., Poulsen, S. S., Kyjovska, Z. O., Halappanavar, S., . . . Vogel, U. (2014). Particle-induced pulmonary acute phase response may be the causal link between particle inhalation and cardiovascular disease. Wiley Interdiscip Rev Nanomed Nanobiotechnol, 6(6), 517-531. doi:10.1002/wnan.1279
Saber, A. T., Lamson, J. S., Jacobsen, N. R., Ravn-Haren, G., Hougaard, K. S., Nyendi, A. N., . . . Vogel, U. (2013). Particle-induced pulmonary acute phase response correlates with neutrophil influx linking inhaled particles and cardiovascular risk. PLoS One, 8(7), e69020. doi:10.1371/journal.pone.0069020
Sikkeland, L. I. B., Borander, A. K., Voie, O. A., Aass, H. C. D., Ovstebo, R., Aukrust, P., . . . Ueland, T. (2018). Systemic and Airway Inflammation after Exposure to Fumes from Military Small Arms. Am J Respir Crit Care Med, 197(10), 1349-1353. doi:10.1164/rccm.201709-1857LE
Uhlar, C. M., & Whitehead, A. S. (1999). Serum amyloid A, the major vertebrate acute-phase reactant. Eur J Biochem, 265(2), 501-523. doi:10.1046/j.1432-1327.1999.00657.x
Van Hoecke, L., Job, E. R., Saelens, X., & Roose, K. (2017). Bronchoalveolar Lavage of Murine Lungs to Analyze Inflammatory Cell Infiltration. J Vis Exp(123). doi:10.3791/55398
Walker, E. S., Fedak, K. M., Good, N., Balmes, J., Brook, R. D., Clark, M. L., . . . Peel, J. L. (2022). Acute differences in blood lipids and inflammatory biomarkers following controlled exposures to cookstove air pollution in the STOVES study. Int J Environ Health Res, 32(3), 565-578. doi:10.1080/09603123.2020.1785402
Westberg, H., Hedbrant, A., Persson, A., Bryngelsson, I. L., Johansson, A., Ericsson, A., . . . Andersson, L. (2019). Inflammatory and coagulatory markers and exposure to different size fractions of particle mass, number and surface area air concentrations in Swedish iron foundries, in particular respirable quartz. Int Arch Occup Environ Health, 92(8), 1087-1098. doi:10.1007/s00420-019-01446-z
Wyatt, L. H., Devlin, R. B., Rappold, A. G., Case, M. W., & Diaz-Sanchez, D. (2020). Low levels of fine particulate matter increase vascular damage and reduce pulmonary function in young healthy adults. Part Fibre Toxicol, 17(1), 58. doi:10.1186/s12989-020-00389-5